Insulin, IGF-I and IGF-II binding to IR and IGF-IR
Heat shock response and insulin-associated neurodegeneration. Michael J. Urban, et al. Trends Pharmacol Sci. ;33(3):129-137. PMC3319453, Figure 2

Insulin, IGF-I and IGF-II binding to IR and IGF-IR. Ligand binding triggers receptor autophosphorylation and RTK activation, permitting IRS-1, IRS-2 or Shc phosphorylation. Mitogenic signaling pursues via Grb2 activation of the GEF (guanine nucleotide exchange factor) SoS, enabling Ras/Rheb activation. Activated Ras/Rheb initiates the MAPK/ERK pathway through Raf-1 phosphorylation and enhances mTOR/raptor signaling, collectively increasing cell growth, proliferation, protein expression and viability. Induction of the PI3K pathway enhances metabolic insulin effects and mitigates pro-apoptotic and anti-mitogenic signaling. Hsp90 client proteins are indicated with a pink bar and serve crucial roles in regulating insulin/IGF signaling. Potential modulation effects of insulin/IGF signaling components upon Hsp expression and function are shown in the black box. Abbreviations: BAD, Bcl-2-associated death promoter; BAX, Bcl-2-associated X; 4EBP1, eIF4E binding protein-1; CREB, cAMP-response element binding; eIF2, eukaryotic initiation factor 2; eIF4E, eukaryotic translation initiation factor-4E; ERK-1/2, extracellular-signal-regulated kinase-1/2; FoxO3a, forkhead box ‘other’ 3a; GLUT4, glucose transporter 4; Grb2, growth factor receptor-bound protein 2; GSK-3β, glycogen synthase kinase-3β; HSF1, heat shock factor-1; Hsp, heat shock protein; HSR, heat shock response; IGF-IR, insulin-like growth factor-I receptor; IR, insulin receptor; IRS-1/2, insulin receptor substrate-1/2; MAPK, mitogen-activated protein kinase; MEK1, MAPK/ERK kinase 1; Met-tRNAiMet, initiator methionyl-tRNA; mTOR, mammalian target of rapamycin; raptor, regulatory-associated protein of mTOR; MDM2, murine double minute-2; PDK1, phosphoinositide-dependent kinase-1; PI3K, phosphatidylinositol 3-kinase; PIP2, phosphatidylinositol 4,5-bisphosphate; PIP3, phosphatidylinositol 3,4,5-triphosphate; PKC, protein kinase C; PTEN, phosphatase and tensin homolog; RTK, receptor tyrosine kinase; Shc, Src homology 2 domain-containing; SoS, son of sevenless; TSC, tuberous sclerosis complex.

Text mining of the figure suggests these Homo sapiens genes: PDK1, GRB2, IRS1, PTEN, MDM2, TSC2, TSC1, MTOR, BAD, EIF4E, FAS, BAX, ELF2, HSF1, GSK3B, HSR
